Organism: Nocardioides sp. (strain ATCC BAA-499 / JS614)

Member: Thymidylate synthase, gene thyA (Noca_2311), UniProt A1SJ31, EC 2.1.1.45
  dUMP + (6R)-5,10-methylene-5,6,7,8-tetrahydrofolate = 7,8-dihydrofolate + dTMP [RHEA:12104]
  Location: Cytoplasm
  Evidence for the pathway: by sequence model

Pathway: dTTP biosynthesis (pyrimidine metabolism) in Nocardioides sp. (strain ATCC BAA-499 / JS614).
